Bimetallic Ca/Zn Nanoagonist Remould the Immunosuppressive Hepatocellular Carcinoma Microenvironment Following Incomplete Microwave Ablation via Pyroptosis and the STING Signaling Pathway
PMC12199322

Possible Homo sapiens genes, matched automatically to the figure's text: JAK2, STAT3, HMGB1
